Relations of Homo sapiens PTGER1 in Comparative Toxicogenomics Database, through Pathway Commons
This database curates links between chemicals and genes. Its gene-to-gene pairs are inferred by rule, often only because both genes are linked to the same chemical, so the cited papers may not show a direct effect.

PTGER1 changes the state of ATF1 [PMID 22188298]; NFKBIA [PMID 22188298]; PRKACA [PMID 22188298]; RELA [PMID 22188298]; RPS6 [PMID 20335389].
PTGER1 controls expression of HIF1A [PMID 20335389]; NR4A2 [PMID 22188298].
PTGER1 controls production of inositol phosphate [PMID 20335389].
PTGER1 has its state changed by ACE [PMID 14738173, 20335389]; ADRB2 [PMID 17369603, 20335389]; ANXA1 [PMID 20335389, 21777521]; CAT [PMID 10899936, 20335389]; DUSP1 [PMID 20335389, 21911040]; EGF [PMID 17805209, 20335389]; FGF20 [PMID 12360478, 20335389]; GSTM2 [PMID 10905636, 20335389]; GSTM3 [PMID 10905636, 20335389]; HIF1A [PMID 20042640, 20335389]; HMOX1 [PMID 19428335, 20335389, 22155307]; HPGD [PMID 19584167, 20335389]; IL10 [PMID 7582491, 12548226, 20335389]; IL1A [PMID 8218930, 15167967, 20335389, 21513769]; IL1B [PMID 1515551, 7582491, 9266823, 11229466, 11854442, 12512699 and 25 more]; NOS2 [PMID 20335389, 21147091]; PDGFA [PMID 19201774, 20335389]; PLD1 [PMID 17640750, 20335389]; PLD2 [PMID 17640750, 20335389]; PTGES [PMID 17369862, 19428335, 20042640, 20335389]; PTGES2 [PMID 20335389]; PTGS1 [PMID 10231640, 10718109, 14508638, 16894348, 17084486, 19751497 and 1 more]; PTGS2 [PMID 7575673, 8621535, 8662662, 9266823, 9705326, 10231640 and 54 more]; SIRT1 [PMID 20335389, 20844277, 23257246]; SOD2 [PMID 14514642, 20335389].
PTGER1 has its state changed by TNF [PMID 1515551, 1993070, 9576062, 12743569, 15489888, 16492401 and 9 more]; VEGFA [PMID 20335389, 21681689].
PTGER1 is affected by (-)-epigallocatechin 3-gallate [PMID 20706672]; 2,2',4,4',5,5'-hexachlorobiphenyl [PMID 23146750]; CGP 52608 [PMID 28238834]; Licochalcone B [PMID 33647349]; N-[2-(4-bromocinnamylamino)ethyl]isoquinoline-5-sulfonamide [PMID 22188298]; N-benzyloxycarbonyl-L-leucyl-L-leucyl-L-leucinal [PMID 20335389]; Osajin [PMID 20706672]; Pomiferin [PMID 20706672]; Resveratrol [PMID 20706672]; Rosavin [PMID 20706672]; benzo[a]pyrene [PMID 27901495]; genistein [PMID 20706672]; prostaglandin E2; puerarin [PMID 20706672]; silicon dioxide [PMID 25895662]; sirolimus [PMID 20335389]; wortmannin [PMID 20335389].
PTGER1 is in a complex with RORA.